MIR6810 (Homo sapiens): relations recorded in Comparative Toxicogenomics Database

MIR6810 is affected by decabromodiphenyl ether [PMID 34166751].